Adipoq: innate immunity interactions
Curated in InnateDB. Organism: Mus musculus.

Foxo1 physically associates with Adipoq promoter (physical association; Adipoq DNA). chromatin immunoprecipitation assay, fibroblast, embryonic fibroblast cell line, PMID 24291305